Automatic matches of the figure's words to Homo sapiens gene names (unchecked): LBP, TLR2, TLR6, CD14, TOLLIP, TIRAP, TLR9, TLR3, FADD, MYC, TAB2, IRF3, CD40, CD6

Caption: TLR signaling pathway. Red, significantly up-regulated DEGs. Green, significantly down-regulated DEGs. Light green represents the genes involved in the pathway.
Paper: Differential mRNA and miRNA Profiles Reveal the Potential Roles of Genes and miRNAs Involved in LPS Infection in Chicken Macrophages. Qi Zhang, et al. Genes (Basel). 2021 May;12(5):760. PMC8155903, F5
Pathway figure: Differential mRNA and miRNA Profiles Reveal the Potential Roles of Genes and miRNAs Involved in LPS Infection in Chicken Macrophages
